Buthionine Sulfoximine
Cavia, Comparative Toxicogenomics Database, MeSH D019328

Interactions in context:
- [Ascorbic Acid deficiency co-treated with Buthionine Sulfoximine] results in decreased expression of CYB5A mRNA (PMID 20221587)
- [Ascorbic Acid deficiency co-treated with Buthionine Sulfoximine] results in decreased expression of CYB5A protein (PMID 20221587)
